Target: KIF7
Organism: Homo sapiens
Identifier: Q2M1P5
Protein name: Kinesin-like protein KIF7

Regulation collected from pathway and interaction resources:
SMO (Protein smoothened) activates KIF7 [ACSN, SIGNOR; PMID 17641202, 17688959, 18820483, 18997815, 19549984, 19592253, 20016067, 20643644, 20956384, 21209912, 19666503]
E2F4 (Transcription factor E2F4) regulates transcription of KIF7 [HTRIdb; PMID 17531812]
Binding partners, no direction known: P4HA2 [HINT, IntAct; PMID 33961781, 35271311]

Intercellular roles and location: intracellular
SIGNOR pathways: Sonic Hedgehog
NetPath pathways: Hedgehog